# (S)-2,3-epoxysqualene mutase (cyclizing, thalianol-forming)
KEGG reaction R09709

Equation:
(S)-2,3-Epoxysqualene <=> Thalianol

Compounds:
* (S)-2,3-Epoxysqualene (C01054, C30H50O)
* Thalianol (C19832, C30H50O)

Substrate-product pairs:
* (S)-2,3-Epoxysqualene / Thalianol (RC02618)

Pathways:
* Sesquiterpenoid and triterpenoid biosynthesis (map00909)
* Biosynthesis of secondary metabolites (map01110)

Enzymes:
* thalianol synthase (EC 5.4.99.31)

Orthologs:
* thalianol synthase (THAS1, K15821): Arabidopsis THAS1

Cross-references:
* RHEA: 26163
